Hydrogen sulfide biosynthesis in Thermosynechococcus vestitus (strain NIES-2133 / IAM M-273 / BP-1)

Class: Sulfur metabolism

Sub-pathway: sulfite from sulfate
Step 2 of 3: Adenylyl-sulfate kinase, gene cysC (tlr1341), UniProt Q8DJ87, EC 2.7.1.25
  adenosine 5'-phosphosulfate + ATP = 3'-phosphoadenylyl sulfate + ADP + H(+) [RHEA:24152]
  Evidence for the pathway: by sequence model
